Schematic signaling pathways involved in DDF-induced HO-1 expression inhibited thrombin-stimulated CTGF induction in HCFs
Induction of HO-1 by 5, 8-Dihydroxy-4′,7-Dimethoxyflavone via Activation of ROS/p38 MAPK/Nrf2 Attenuates Thrombin-Induced Connective Tissue Growth Factor Expression in Human Cardiac Fibroblasts. Chien-Chung Yang, et al. Oxid Med Cell Longev. 2020;2020:1080168. PMC7732388, F9

The schematic signaling pathways involved in DDF-induced HO-1 expression inhibited thrombin-stimulated CTGF induction in HCFs. DDF-induced HO-1 expression was, at least in part, mediated through the activation of the ROS-dependent p38 MAPK/Nrf2 pathway, which attenuated the thrombin-stimulated CTGF induction. “⟶” means “activated,” and “⊥” means “inhibited.”

Candidate Homo sapiens genes, from OCR of the figure and alias matching: CCN2, CRK, MAPK14, MAPK1, AIMP2, GRAP2, AHSA1, POLDIP2, MAPK11, MAPK12, MAPK13, GABPA, NFE2L2, HMOX1
